superpathway of plastoquinol biosynthesis

Source: MetaCyc pathway diagram

Identifier: PWY-5864

Processes:
1. 2-oxoglutarate + tyr <=> 4-hydroxyphenylpyruvate + glu
   catalysed by: AtrD; AspC; TAT; tyrosine aminotransferase; AroJ (inhibited by glu); PhhC; aromatic amino acid aminotransferase I; TyrB (needs or is activated by PLP) (inhibited by 3-methyl-2-oxobutanoate, tyr, leu); tyrosine aminotransferase (inhibited by carboxymethoxylamine, (R)-3- (3,4-dihydroxyphenyl)lactate, α-aminooxy-β-phenylpropanoate); tyrosine aminotransferase (inhibited by carboxymethoxylamine, α-aminooxy-β-phenylpropanoate, (R)-3- (3,4-dihydroxyphenyl)lactate); tryptophan aminotransferase [cytoplasm]
2. 4-hydroxyphenylpyruvate + O2 => homogentisate + CO2
   catalysed by: 4-hydroxyphenylpyruvate dioxygenase; 4-hydroxyphenylpyruvate dioxygenase (needs or is activated by Fe2+) (inhibited by (2,6-difluoro-4-hydroxyphenyl)pyruvate); 4-hydroxyphenylpyruvate dioxygenase (needs or is activated by L-ascorbate [cytoplasm], Fe2+ [cytoplasm]) (inhibited by sulcotrione [cytoplasm])
3. geranyl diphosphate + 7 IPP => all-trans-nonaprenyl diphosphate + 7 diphosphate
   catalysed by: SdsA
4. homogentisate + H+ + all-trans-nonaprenyl diphosphate => 2-methyl-6-all-trans-nonaprenyl-1,4-benzoquinol + CO2 + diphosphate
   catalysed by: homogentisate solanyltransferase [chloroplast inner membrane]
5. SAM + 2-methyl-6-all-trans-nonaprenyl-1,4-benzoquinol => H+ + SAH + plastoquinol-9
   catalysed by: 2-methyl-6-phytyl-1,4-benzoquinone methyltransferase [multifunctional]; 2-methyl-6-phytyl-1,4-hydroquinone methyltransferase [chloroplast]
